Caption: Schematic of the metabolism of Accumulibacter and Propionivibrio during the feeding phase and low-phosphate condition. Highlighted in green, or blue for Propionivibrio, are the pathways up-regulated in Accumulibacter species under low-phosphate compared to high-phosphate condition. Highlighted in orange in Accumulibacter or yellow in Propionivibrio are the pathways up-transcribed in one species compared with another. Dashed line highlights potential pathways used under low-phosphate condition (transcribed but not significantly differentially transcribed between phosphate conditions): Arrows indicate release/consumption of energy (red) and reducing equivalents (blue)
Paper: Comparative transcription profiles of Candidatus Accumulibacter and Propionivibrio under phosphate limitation in sequencing batch reactors. Laëtitia Cardona, et al. Front Microbiol. 2025;16(NA). PMC12604563, F6
Pathway figure: The metabolism of Accumulibacter and Propionivibrio during the feeding phase and low-phosphate condition
